MNXR194465: reaction in the MetaNetX namespace

Reaction: H(+) (MNXM1) + 5-methyl-UDP (MNXM83408) + phosphate (MNXM9) = 5-methyl-UTP (MNXM737487) + H2O (WATER)
Mass and charge balanced.
Compounds:
- H(+) (MNXM1; mnx:PROTON), H, charge 1, SMILES [H+]
- 5-methyl-UDP (MNXM83408; chebi:61417), C10H13N2O12P2, charge -3, SMILES CC1=CN([C@@H]2O[C@H](COP(=O)([O-])OP(=O)([O-])[O-])[C@@H](O)[C@H]2O)C(=O)NC1=O
- phosphate (MNXM9; chebi:43474), HO4P, charge -2, SMILES [H]OP(=O)([O-])[O-]
- 5-methyl-UTP (MNXM737487; chebi:63527), C10H13N2O15P3, charge -4, SMILES CC1=CN([C@@H]2O[C@H](COP(=O)([O-])OP(=O)([O-])OP(=O)([O-])[O-])[C@@H](O)[C@H]2O)C(=O)NC1=O
- H2O (WATER; mnx:WATER), H2O, charge 0, SMILES [H]O[H]

The same reaction in each source database:
- Rhea 65580: 5-methyl-UTP + H2O = 5-methyl-UDP + phosphate + H(+)
